Possible Homo sapiens genes, matched automatically to the figure's text: ACE, ACE2, TMPRSS2

Caption: Pathogenesis of renin-angiotensin system in acute lung injury caused by viral infections. The SARS-CoV and SARS-CoV-2 bind to membranes angiotensin converting enzyme 2 (ACE2) of and employ type II transmembrane serine protease (TMPRSS2) for Spike protein priming, facilitating the fusion of viral and cellular membranes. After SARS-CoV-2 invades cells, it activates the natural antiviral pathway, prompts the infected cells to secrete interferon, stimulates bystanders to up-regulate ACE2 expression, and creates more targets for the entry of SARS-CoV-2. Occupation of ACE2 by the virus leads to the reduction of cell surface ACE2 levels. As the virus enters the cell, not limited to SARS-CoV and SARS-CoV-2, but also H5N1, H7N9 and EV71, the angiotensin II (Ang II) levels are significantly upregulated, a large amount of Ang II binds to the type 1 angiotensin II receptor (AT1R), then the inflammatory signaling pathways are overactivated, and then secrete various cytokines, resulting in cytokine storm and eventually lung injury. In the meantime, the ACE2 can cleave Ang II into Ang 1-7 which combines with Mas receptor (MasR) to fight against inflammation. ACEI and ARB can help restore the RAS balance after viral infections. Moreover, clinical-grade human soluble ACE2 (hrsACE2) can inhibit the coronavirus invasion by binding to coronavirus outside the cell. The blue virus in the figure represents coronaviruses, and the other one represents other viruses, such as H1N1, H7N9, and EV71.
Paper: Role of Renin-Angiotensin System in Acute Lung Injury Caused by Viral Infection. Yan-Lei Gao, et al. Infect Drug Resist. 2020;13:3715-3725. PMC7585866, F2
Pathway figure: Pathogenesis of renin-angiotensin system in acute lung injury caused by viral infections
